# STK24
Organism: Homo sapiens
Modification: phosphorylation
Protein name: Serine/threonine-protein kinase 24

Substrates and sites (the sources may list a subunit or partner of the modifying enzyme):
1. PPP1R14C: Thr73 [PhosphoSite]
2. RAB8A: Thr72 [PhosphoSite, SIGNOR; PMID 32227113]
3. STK24: Thr190 [HPRD, PhosphoSite, RLIMS-P, SIGNOR; PMID 17046825, 21985334, 22229648]
4. STK38: Thr444 [RLIMS-P, SIGNOR, dbPTM; PMID 16314523, 12493777]
5. STK38L: Ser282 [KEA; PMID 15037617, 16314523]; Thr442 [PhosphoSite, RLIMS-P, SIGNOR, Sparser, dbPTM, phosphoELM; PMID 16314523, 15037617]
6. TAOK1: Thr440 [PhosphoSite]